Pathway figure: Polyp to colorectal cancer sequences
Paper: Molecular markers for colorectal cancer screening. Brandon T. Dickinson, et al. Gut. ;64(9):1485-1494. PMC4765995, F1
Automatic matches of the figure's words to Homo sapiens gene names (unchecked): KRAS, SMO, NIN, HLA-DRB1, OMP

Caption: Schematic diagram of the polyp to colorectal cancer sequences. Currently, two discrete normal colon to colorectal cancer sequences have been identified. Both sequences involve the progression of normal colon epithelial cells to aberrant crypt foci (ACF), followed by early and advanced polyps with subsequent progression to early cancer and then advanced cancer. The classic or traditional pathway was the pathway originally identified and involves the development of tubular adenomas that can progress to adenocarcinomas. An alternate pathway that involves serrated polyps and their progression to serrated colorectal cancer has been described in the last 5–10 years. The genes mutated or epigenetically altered are indicated by each pathway. Some genes are shared between the two pathways and others are unique (i.e. BRAF mutations and CIMP only in serrated pathway). The signaling pathways deregulated during the progression sequence are also shown with the width of the arrow reflecting the significance of the signaling pathway in tumor formation. (Figure reproduced from Grady WM Mechanisms of Colorectal Cancer, Nature Reviews Disease Primers 2015).
